Ortholog: formyl peptide receptor 1
KEGG ortholog K04172
Symbol: FPR1

Pathways
  Rap1 signaling pathway (map04015)
  Neuroactive ligand-receptor interaction (map04080)
  Neutrophil extracellular trap formation (map04613)
  Staphylococcus aureus infection (map05150)

Functional classification
  KEGG Orthology (KO) > Brite Hierarchies > Protein families: signaling and cellular processes > G protein-coupled receptors
  G protein-coupled receptors > Rhodopsin family > Peptide > fMet-Leu-Phe

Genes in model organisms
  Homo sapiens (human): FPR1
  Mus musculus (house mouse): Fpr1
  Rattus norvegicus (rat): Fpr1

Cross-references
  GO: 0004982

References
  Boulay F et al. The human N-formylpeptide receptor. Characterization of two cDNA isolates and evidence for a new subfamily of G-protein-coupled receptors. Biochemistry 29:11123-33 (1990) PMID:2176894
